# 2-oxoglutarate dehydrogenase-like, mitochondrial (gene OGDHL, UniProt Q9ULD0, HMDBP09100); also called 2-oxoglutarate dehydrogenase complex component E1-like, Alpha-ketoglutarate dehydrogenase-like, OGDC-E1-like

Organism: Homo sapiens
Type: enzyme
EC: 1.2.4.2
Location: Mitochondrion matrix
General function: Involved in oxoglutarate dehydrogenase (succinyl-transferring) activity
Domains: Transket_pyr (PF02779), E1_dh (PF00676)

## Reactions
Oxoglutaric acid + Thiamine pyrophosphate = 3-Carboxy-1-hydroxypropylthiamine diphosphate + Carbon dioxide (experimental data; R00621)
reaction R01933 (experimental data)
Oxoadipic acid + Enzyme N6-(lipoyl)lysine = [Dihydrolipoyllysine-residue succinyltransferase] S-glutaryldihydrolipoyllysine + Carbon dioxide (experimental data; R01940)
3-Carboxy-1-hydroxypropylthiamine diphosphate + Enzyme N6-(lipoyl)lysine = [Dihydrolipoyllysine-residue succinyltransferase] S-succinyldihydrolipoyllysine + Thiamine pyrophosphate (experimental data; R03316)

## Associated metabolites
Thiamine pyrophosphate; 2-Ketobutyric acid; Oxoglutaric acid; Oxoadipic acid; NAD; Succinyl-CoA; Glutaryl-CoA; Coenzyme A; NADH; Carbon dioxide; 3-Carboxy-1-hydroxypropylthiamine diphosphate; S-Glutaryldihydrolipoamide; Hydrogen Ion

## Pathways
Citrate cycle (TCA cycle) (map00020); Lysine degradation (map00310); Tryptophan metabolism (map00380)

## Gene Ontology
Biological process: glycolysis; tricarboxylic acid cycle
Cellular component: mitochondrial matrix
Function: catalytic activity; thiamin pyrophosphate binding; oxoglutarate dehydrogenase (succinyl-transferring) activity; binding; vitamin binding; oxidoreductase activity, acting on the aldehyde or oxo group of donors, disulfide as acceptor; oxidoreductase activity; oxidoreductase activity, acting on the aldehyde or oxo group of donors
Molecular function: thiamine pyrophosphate binding; oxoglutarate dehydrogenase (succinyl-transferring) activity
Process: alcohol metabolic process; glycolysis; metabolic process; glucose catabolic process; small molecule metabolic process; monosaccharide metabolic process; hexose metabolic process; glucose metabolic process

## References
PMID 14702039, PMID 15489334, PMID 10574462